Pathway: ADP-L-glycero-beta-D-manno-heptose biosynthesis
Organism: Pseudomonas savastanoi pv. phaseolicola (strain 1448A / Race 6) (Pseudomonas syringae pv. phaseolicola (strain 1448A / Race 6))

Class: Nucleotide-sugar biosynthesis

Sub-pathway: ADP-L-glycero-beta-D-manno-heptose from D-glycero-beta-D-manno-heptose 7-phosphate
Step 1 of 4: Bifunctional protein HldE, gene hldE (PSPPH_0528), UniProt Q48P39, EC 2.7.1.167, 2.7.7.70
  D-glycero-beta-D-manno-heptose 7-phosphate + ATP = D-glycero-beta-D-manno-heptose 1,7-bisphosphate + ADP + H(+) [RHEA:27473]
  D-glycero-beta-D-manno-heptose 1-phosphate + ATP + H(+) = ADP-D-glycero-beta-D-manno-heptose + diphosphate [RHEA:27465]
  Evidence for the pathway: by sequence model
Step 3 of 4: Bifunctional protein HldE, gene hldE (PSPPH_0528), UniProt Q48P39, EC 2.7.1.167, 2.7.7.70
  D-glycero-beta-D-manno-heptose 7-phosphate + ATP = D-glycero-beta-D-manno-heptose 1,7-bisphosphate + ADP + H(+) [RHEA:27473]
  D-glycero-beta-D-manno-heptose 1-phosphate + ATP + H(+) = ADP-D-glycero-beta-D-manno-heptose + diphosphate [RHEA:27465]
  Function: Catalyzes the phosphorylation of D-glycero-D-manno-heptose 7-phosphate at the C-1 position to selectively form D-glycero-beta-D-manno-heptose-1,7-bisphosphate.
  Function: Catalyzes the ADP transfer from ATP to D-glycero-beta-D-manno-heptose 1-phosphate, yielding ADP-D-glycero-beta-D-manno-heptose.
  Evidence for the pathway: by sequence model
